Pathway figure: Verbascoside fragmentation pattern
Paper: Verbascoside: Identification, Quantification, and Potential Sensitization of Colorectal Cancer Cells to 5-FU by Targeting PI3K/AKT Pathway. Yasmeen M. Attia, et al. Sci Rep. 2018;8:16939. PMC6240071, F1
